One subsystem of OptFlux repository model iAbaylyiV4, a genome-scale metabolic model of Acinetobacter baylyi ADP1: 7 reactions and 10 genes.
The model file names no subsystems; reactions are grouped by the subsystem or pathway that their identifiers have in BiGG, VMH, KEGG or MetaCyc, so a group may be only a fragment of its pathway.

1. fumarate hydratase
   fumarate + h2o <=> malate  (cytosol)
   Genes: fumC or ACIAD_RS02445

2. malate dehydrogenase
   malate + nad <=> oxaloacetate + nadh  (cytosol)
   Genes: ACIAD_RS14285

3. citrate (si)-synthase
   oxaloacetate + h2o + acetyl-coa => citrate + CoA  (cytosol)
   Genes: gltA

4. aconitase (citrate hydro-lyase)
   citrate <=> cis-aconitate + h2o  (cytosol)
   Genes: ACIAD_RS10950 or acnA or acnD

5. aconitase (isocitrate hydro-lyase)
   cis-aconitate + h2o <=> isocitrate  (cytosol)
   Genes: acnA or ACIAD_RS10950 or acnD

6. isocitrate dehydrogenase (nadp+)
   isocitrate + nadp => 2-oxoglutarate + co2 + nadph  (cytosol)
   Genes: ACIAD_RS05455 or icd

7. phosphoenolpyruvate carboxylase
   phosphoenolpyruvate + co2 + h2o => phosphate + oxaloacetate  (cytosol)
   Genes: ppc

Subsystem: mixed acid fermentation